Equation: (3S)-3-hydroxy-3-methylglutaryl-CoA + H2O = 3-hydroxy-3-methylglutarate + CoA + H(+)
Left side:
- (3S)-3-hydroxy-3-methylglutaryl-CoA [(3S)-3-hydroxy-3-methylglutaryl-CoA(5−)]: CHEBI:43074; formula C27H39N7O20P3S, charge -5; SMILES CC(C)(COP(=O)([O-])OP(=O)([O-])OC[C@H]1O[C@@H](n2cnc3c(N)ncnc32)[C@H](O)[C@@H]1OP(=O)([O-])[O-])[C@@H](O)C(=O)NCCC(=O)NCCSC(=O)C[C@@](C)(O)CC(=O)[O-]
- H2O [water]: CHEBI:15377; formula H2O, charge 0; SMILES O
Right side:
- 3-hydroxy-3-methylglutarate [3-hydroxy-3-methylglutarate(2−)]: CHEBI:17325; formula C6H8O5, charge -2; SMILES CC(O)(CC(=O)[O-])CC(=O)[O-]
- CoA [coenzyme A(4−)]: CHEBI:57287; formula C21H32N7O16P3S, charge -4; SMILES CC(C)(COP(=O)([O-])OP(=O)([O-])OC[C@H]1O[C@@H](n2cnc3c(N)ncnc32)[C@H](O)[C@@H]1OP(=O)([O-])[O-])[C@@H](O)C(=O)NCCC(=O)NCCS
- H(+) [hydron]: CHEBI:15378; formula H, charge 1; SMILES [H+]
Reaction SMILES (left to right): CC(C)(COP(=O)([O-])OP(=O)([O-])OC[C@H]1O[C@@H](N2C=NC3=C2N=CN=C3N)[C@H](O)[C@@H]1OP(=O)([O-])[O-])[C@@H](O)C(=O)NCCC(=O)NCCSC(=O)C[C@@](C)(O)CC(=O)[O-].[H]O[H]>>CC(O)(CC(=O)[O-])CC(=O)[O-].CC(C)(COP(=O)([O-])OP(=O)([O-])OC[C@H]1O[C@@H](N2C=NC3=C2N=CN=C3N)[C@H](O)[C@@H]1OP(=O)([O-])[O-])[C@@H](O)C(=O)NCCC(=O)NCCS.[H+]
Status: approved, chemically balanced.
Specific form of: omega-dicarboxyl-CoA + H2O = a dicarboxylate + CoA + H(+) (RHEA:78267)

Enzymes curated in Swiss-Prot (3 proteins, 3 organisms):
- Mus musculus (Mouse): Acot8 (P58137; physiological direction left-to-right; experimental; PMID:11673457)
- Homo sapiens (Human): ACOT8 (O14734; physiological direction left-to-right; by similarity)
- Rattus norvegicus (Rat): Acot8 (Q8VHK0; physiological direction left-to-right; by similarity)

Literature: PMID:13563516

Enzyme classification: EC 3.1.2.27, choloyl-CoA hydrolase; EC 3.1.2.5, hydroxymethylglutaryl-CoA hydrolase
Gene Ontology function: GO:0047994 hydroxymethylglutaryl-CoA hydrolase activity
Cross-references: MetaCyc HYDROXYMETHYLGLUTARYL-COA-HYDROLASE-RXN; KEGG R02083
Rhea entry RHEA:16305.
